Fbxo41 mouse PMID:35372812
GO-CAM causal activity model. Organism: Mus musculus.

Activities:
1. activity of Fbxo41 [PMID 35372812]
   occurs in: neuron [PMID 35372812]
   is causally upstream of or within gene expression [PMID 35372812]
2. activity of Fbxo41 [PMID 35372812]
   occurs in: hippocampus [PMID 35372812]
   is causally upstream of or within neuron maturation [PMID 35372812]
3. activity of Fbxo41 [PMID 35372812]
   is causally upstream of or within chemical synaptic transmission [PMID 35372812]
4. activity of Fbxo41 [PMID 35372812]
   is causally upstream of or within hippocampus development [PMID 35372812]
5. activity of Fbxo41 [PMID 35372812]
   is causally upstream of or within dentate gyrus development [PMID 35372812]
6. activity of Fbxo41 [PMID 35372812]
   is causally upstream of or within neuron migration [PMID 35372812]

Gene products: Fbxo41